Candidate Homo sapiens genes, from OCR of the figure and alias matching: TF, SP1, SRC
Candidate Mus musculus genes, from OCR of the figure and alias matching: Cor, Sp1, Src

Caption: Mechanism of estrogen signaling and its inhibition by endocrine agents in breast cancer cells. (A) Classical genomic pathway. Estrogen (E2) upon binding to the estrogen receptor (ER), translocates to the nucleus, where it binds to estrogen response elements (EREs) within target genes. Coregulators (CoR) recruited to ER modulate gene expression. (B) Genomic, non-classical pathway. ER in the nucleus binds to target genes indirectly through interactions with transcription factors (TF). (C) Genomic, ligand-independent pathway. ER is activated by phosphorylation induced by kinases activated upon receptor tyrosine kinase (RTK)-mediated signaling. (D) Non-genomic, ligand pathway. Membrane-associated ER-bound with E2 activates RTKs and protein kinase cascades, which can also activate transcription factors modulating gene expression. (E) Convergence of non-genomic and genomic signaling. Activation of RTKs and protein kinases by ER-E2 complexes lead to the phosphorylation of ERs, coregulators, transcription factors regulating target gene transcription at multiple regulatory elements (RE). (F) Mechanism of endocrine agents. Aromatase inhibitors (AI) block estrogen production. Selective estrogen receptor modulators (SERMs), e.g., tamoxifen, competitively bind to ER, blocking the association with E2. Selective estrogen receptor modulators (SERDs), e.g., fulvestrant, inhibit ER dimerization. Created with BioRender.com (accessed on 5 December 2021).
Paper: Regulation of Bcl-2 Family Proteins in Estrogen Receptor-Positive Breast Cancer and Their Implications in Endocrine Therapy. Anna Kawiak, et al. Cancers (Basel). 2022 Jan;14(2):279. PMC8773933, F2
Pathway figure: Bcl-2 Family Proteins in Estrogen Receptor-Positive Breast Cancer and Their Implications in Endocrine Therapy
